# single-pass membrane protein
Organism: Homo sapiens
Source: Ramilowski location, location

Members (141):
- ACP2, ALDH3A2, AREG, ARMC10, ATAD3A, ATRAID, BAX, BCL2, BCL2L1, BCS1L, BIK, BNIP3, CALY, CDKAL1, CISD2, CLIC3, CLIC5, CNST, COA1, COA3, COX11, COX14, CSF1, CTDNEP1, CXADR, CYB5A, CYC1, CYP3A4, CYP46A1, CYP8B1, DHCR24, DHODH, DST, DYNAP, EMD, ESYT3, EVA1A, FAAH, FCMR, FIS1, FKBP8, GAPT, GP6, HRK, HSD17B7, HSD3B1, HSD3B2, IGSF8, IKBIP, ILVBL
- IYD, LETM1, LETMD1, LMAN1, LMAN2, LRRC4B, LST1, MICOS10, MICU1, MIEF1, MIEF2, MR1, MT-ATP8, MTDH, MUC17, MUC3A, MUC4, NAT8L, NCKAP1, NCKAP1L, NCLN, NDUFA1, NDUFA13, NDUFA3, NDUFB1, NDUFB3, NDUFB4, NDUFB5, NDUFB6, NDUFB8, NDUFC1, NDUFC2, NOMO2, OPA1, OSBPL5, PARP16, PDZK1IP1, PEX11B, PEX13, PGAM5, PIGA, PINK1, PLAAT2, PLAAT3, PLD6, PLN, POM121, POM121C, PRSS8, PTGES2
- PTGIS, QSOX1, QSOX2, RELL2, RIC3, RMDN3, RNF144B, RNF167, RNF180, RNF24, ROMO1, SAYSD1, SEC61B, SELENOS, SERP1, SERP2, SLC27A1, SLC51B, SLFN12L, SLN, SMPD4, SNN, SYBU, SYT1, SYT11, SYT4, TAFAZZIN, TIMM50, TMEM102, TMEM219, TMX3, TNFSF12, TOMM5, TOMM7, TOR1AIP2, TRIM13, TRIQK, UGT2B28, UQCRFS1, USP19, ZFPL1